microRNA: mmu-miR-1194
Species: Mus musculus
Database: miRTarBase
Content: experimentally tested microRNA to target interactions; genes are those of the organism named

Weak evidence from HITS-CLIP, PMID 21258322 (28):
Ca5b, Tmem151a, Commd7, Cracr2b, Thoc6, Tnfsf10, C3ar1, Gata5, Ppp1r16b, Slc35d2, Pctp, Onecut3, Nrcam, Ggps1, Ybey, Rbak, Cd300a, Tmem278, H2-T24, Dlc1, Mzt1, Tox4, Osbpl8, Neu3, Itsn1,
T2, Xpo7, Nip7

Weak evidence from HITS-CLIP, PMID 23142080 (6):
- Lpar6 (lysophosphatidic acid receptor 6)
- Unc5d (unc-5 netrin receptor D)
- Syne2 (spectrin repeat containing, nuclear envelope 2)
- Gtf2h2 (general transcription factor II H, polypeptide 2)
- Hs6st2 (heparan sulfate 6-O-sulfotransferase 2)
- Jazf1 (JAZF zinc finger 1)

Weak evidence from HITS-CLIP, PMID 25083871 (4):
Elf1 Saxo2 Spg21 Usp29
